A compound

Properties:
  Formula: C15H20O4
  Exact mass: 264.1362
  Mol weight: 264.32

Reactions:
  this compound + 2-Oxoglutarate + Oxygen <=> Pentalenolactone E + Succinate + CO2 + H2O (R10143, EC 1.14.11.36)
  this compound + 2 2-Oxoglutarate + 2 Oxygen <=> Pentalenolactone F + 2 Succinate + 2 CO2 + H2O (R10145, EC 1.14.11.36)
  1-Deoxy-11-oxopentalenate + NADPH + H+ + Oxygen <=> this compound + NADP+ + H2O (R10154, EC 1.14.13.170)

Pathways:
  Biosynthesis of various antibiotics (map00998)
  Metabolic pathways (map01100)
  Biosynthesis of secondary metabolites (map01110)

Modules:
  Pentalenolactone biosynthesis, farnesyl-PP => pentalenolactone (M00819)

Classification:
  Lipids > PR  Prenol lipids > PR01 Isoprenoids > PR0103 C15 isoprenoids (sesquiterpenes) > PR010374 Pentalenane sesquiterpenoids

This compound is Pentalenolactone D.
KEGG compound C20399

Cross-references:
  PubChem: 163312137
